Organism: Mus musculus

Ligands in cell-cell communication lists:
Ceacam1 (Cell adhesion molecule CEACAM1): listed by CellChatDB v2; CEACAM signalling; cell-cell contact; PMID 16282604, 16246332
Ceacam2 (Cell adhesion molecule CEACAM2): listed by CellChatDB v2; CEACAM signalling; cell-cell contact; PMID 16282604, 16246332

Receptor: Cd209e
Protein name: CD209 antigen-like protein E